TP53I13 (Homo sapiens): relations recorded in Comparative Toxicogenomics Database
This database curates links between chemicals and genes. Its gene-to-gene pairs are inferred by rule, often only because both genes are linked to the same chemical, so the cited papers may not show a direct effect.

TP53I13 has its expression controlled by PPARA [PMID 19710929].
TP53I13 is affected by acetylsalicylic acid [PMID 11906190]; benzo[a]pyrene [PMID 30157460]; cisplatin [PMID 27392435, 27594783]; cyclosporin A [PMID 20106945]; dicrotophos [PMID 28302478]; diuron [PMID 35967413]; doxorubicin [PMID 29803840]; methyl methanesulfonate [PMID 23649840]; pirinixic acid [PMID 19710929]; sunitinib [PMID 31533062]; urethane [PMID 28818685]; valproic acid [PMID 19101580, 29154799].